Organism: Homo sapiens

Causal relations, from stimulus to outcome:
- 3-isobutyl-1-methyl-7H-xanthine (small molecule) up-regulates CEBPB (indirect).
  Evidence (PMID 8754811; Homo sapiens): The differentiation of 3t3 preadipocytes into adipocytes is accompanied by a transient induction of c/ebpbeta and c/ebpdelta expression in response to treatment of the cells with methylisobutylxanthine (mix) and dexamethasone (dex), respectively
  Evidence (PMID 11279134; Homo sapiens): The differentiation of 3t3-l1 preadipocytes is regulated in part by a cascade of transcriptional events involving activation of the ccaat/enhancer-binding proteins (c/ebps) and peroxisome proliferator-activated receptor gamma (ppargamma) by dexamethasone (dex), 3-isobutyl-1-methylxanthine (mix), and insulin
- 3-isobutyl-1-methyl-7H-xanthine (small molecule) down-regulates the activity of PDE1C by chemical inhibition.
  Evidence (PMID 22014080; Homo sapiens): Until now, very few inhibitors of PDE1 were available for evaluating the contribution of PDE1 in tissue and cell function. Vinpocetine (Ahn et al., 1989) and 8-methoxymethyl-IBMX (Ahn et al., 1997) are common PDE1 inhibitors.
- 3-isobutyl-1-methyl-7H-xanthine (small molecule) down-regulates the activity of PDE1A by chemical inhibition.
  Evidence (PMID 22014080; Homo sapiens): Until now, very few inhibitors of PDE1 were available for evaluating the contribution of PDE1 in tissue and cell function. Vinpocetine (Ahn et al., 1989) and 8-methoxymethyl-IBMX (Ahn et al., 1997) are common PDE1 inhibitors.
- 3-isobutyl-1-methyl-7H-xanthine (small molecule) down-regulates the activity of PDE1B by chemical inhibition.
  Evidence (PMID 22014080; Homo sapiens): Until now, very few inhibitors of PDE1 were available for evaluating the contribution of PDE1 in tissue and cell function. Vinpocetine (Ahn et al., 1989) and 8-methoxymethyl-IBMX (Ahn et al., 1997) are common PDE1 inhibitors.
- 3-isobutyl-1-methyl-7H-xanthine (small molecule) up-regulates PPARG (indirect).
  Evidence (PMID 11279134; Homo sapiens): The differentiation of 3t3-l1 preadipocytes is regulated in part by a cascade of transcriptional events involving activation of the ccaat/enhancer-binding proteins (c/ebps) and peroxisome proliferator-activated receptor gamma (ppargamma) by dexamethasone (dex), 3-isobutyl-1-methylxanthine (mix), and insulin
- rosiglitazone (chemical) up-regulates the activity of PPARG by chemical activation.
  Evidence (PMID 7768881; Chlorocebus aethiops): An antidiabetic thiazolidinedione is a high affinity ligand for peroxisome proliferator-activated receptor gamma (PPAR gamma)
- ADCY1 (Adenylate cyclase type 1) up-regulates 3',5'-cyclic AMP (small molecule) by chemical modification.
  Evidence (PMID 17251915; Homo sapiens): Typically Gas stimulates adenylyl cyclase and increases levels of cyclic amp (camp), whereas galfai inhibits adenylyl cyclase and lowers camp levels, and members of the galfaq family bind to and activate phospholipase c (plc), which cleaves phosphatidylinositol bisphosphate (pip2) into diacylglycerol and inositol triphosphate (ip3). The gbeta subunits and ggamma subunits function as a dimer to activate many molecules, including phospholipases, ion channels and lipid kinases.
  Evidence (PMID 22863277; Homo sapiens): To further explore the role of camp signaling in the hippo pathway, we treated cells with forskolin, an activator of adenylyl cyclase that results in cAMP production.
- ADCY1 up-regulates the activity of PRKACA (indirect).
  Evidence (PMID 27065076; Homo sapiens): Adenylate cyclases (AC) produce cAMP from adenosin-tri-phosphate (ATP). High levels of cytosolic cAMP lead to activation of protein kinase A (PKA)
- ADCY1 up-regulates the quantity of 3',5'-cyclic AMP (small molecule) by chemical modification.
  Evidence (PMID 15385642; Homo sapiens): Adenylyl cyclases (AC), a family of enzymes that catalyze the synthesis of cyclic AMP, are critical regulators of cellular functions.
- 3',5'-cyclic AMP (small molecule) up-regulates PRKACA by chemical activation.
  Evidence (PMID 22863277; Homo sapiens, HEK-293 cell): The cAMP signaling cascade can activate protein kinase a (PKA)
  Evidence (PMID 16293724; Homo sapiens): Pge2 receptors are coupled to the G protein Gs, which causes accumulation of cyclic adenosine monophosphate (cAMP) and activates protein kinase a (PKA), we confirmed that PGE2 treatment or transfection of cells with the active catalytic subunit of PKA also stimulated the activity of a cAMP-responsive-element driven reporter gene (CRE-luc).
- PRKACA (cAMP-dependent protein kinase catalytic subunit alpha) up-regulates the activity of PPARG (indirect).
  Evidence (PMID 20638365; Mus musculus, 3T3-L1 cell): Here we showed that cAMP-induced activation of protein kinase A (PKA) and Akt is essential for the transcriptional activation of PPAR-gamma
- PRKACA up-regulates the activity of CREB1 by phosphorylation at Ser119 (EILSRRPsYRKILND).
  Evidence (PMID 8336722; Rattus norvegicus, PC-12 cell): The degree of CREB phosphorylation, assessed with antiserum specific for CREB phosphorylated at Ser-133, correlated with the amount of PKA liberated. The time course of phosphorylation closely paralleled the nuclear entry of the catalytic subun
  Evidence (PMID 15568017; Mus musculus, embryonic cell line): Using a combination of in vitro explant assays, mutant analysis and gene delivery into mouse embryos cultured ex vivo, we demonstrate that adenylyl cyclase signalling via PKA and its target transcription factor CREB are required for WNT-directed myogenic gene expression.
  Evidence (PMID 21902831; Homo sapiens, skeletal muscle): Phosphorylation of CREB by PKA allows it to initiate the transcription of genes that contain a CRE element, two of which are PAX3 and MYF5.
  Evidence (PMID 15568017; Mus musculus, myotome): We demonstrate that adenylyl cyclase signalling via PKA and its target transcription factor CREB are required for Wnt-directed myogenic gene expression.
- CEBPB (CCAAT/enhancer-binding protein beta) up-regulates the quantity of PPARG by transcriptional regulation.
  Evidence (PMID 16431920; Mus musculus): These data suggest that c/CEBP beta activates a single unified pathway of adipogenesis involving its stimulation of PPARgamma expression, which then activates C/EBP alpha expression by dislodging HDAC1 from the promoter for degradation in the proteasome
  Evidence (PMID 7557387; Mus musculus): Induction of C/EBP beta DNA-binding activity in NIH-3T3 beta 2 cells exposed to dexamethasone in the presence of insulin and fetal bovine serum activates the expression of an adipocyte-specific nuclear hormone receptor, PPAR gamma, that stimulates the conversion of these fibroblasts into committed preadipocytes
- CEBPB up-regulates Adipogenesis (phenotype) (indirect).
  Evidence (PMID 11884404): Overexpression and ribozyme-mediated targeting of transcriptional coactivators CREB-binding protein and p300 revealed their indispensable roles in adipocyte differentiation through the regulation of peroxisome proliferator-activated receptor gamma.
  Evidence (PMID 25451943; Mus musculus, 3T3-L1 cell): Adipogenesis is controlled by a transcriptional cascade composed of a large number of transcriptional factors, among which CCAAT/enhancer-binding protein (C/EBP) β plays an essential role.
- PPARG (Peroxisome proliferator-activated receptor gamma) up-regulates Adipogenesis (phenotype) (indirect).
  Evidence (PMID 16150867; Mus musculus): Adipocyte differentiation is regulated largely through the actions of the peroxisome proliferator-activated receptor (PPAR) gamma nuclear receptor
- PDE1A (Dual specificity calcium/calmodulin-dependent 3',5'-cyclic nucleotide phosphodiesterase 1A) down-regulates the quantity of 3',5'-cyclic AMP (small molecule) by chemical modification.
  Evidence (PMID 22014080; Homo sapiens): PDE1A and PDE1B preferentially hydrolyse cGMP, whereas PDE1C hydrolyses cAMP and cGMP with similar Km values
- PDE1C (Dual specificity calcium/calmodulin-dependent 3',5'-cyclic nucleotide phosphodiesterase 1C) down-regulates the quantity of 3',5'-cyclic AMP (small molecule) by chemical modification.
  Evidence (PMID 22014080; Homo sapiens): PDE1A and PDE1B preferentially hydrolyse cGMP, whereas PDE1C hydrolyses cAMP and cGMP with similar Km values
- CREB1 (Cyclic AMP-responsive element-binding protein 1) increases the expression of CEBPB by transcriptional regulation (indirect).
  Evidence (PMID 14593102; Mus musculus, MEF cell): Expression of constitutively active CREB strongly activated C/EBPbeta promoter-reporter genes, induced expression of endogenous C/EBPbeta, and caused adipogenesis in the absence of the hormonal inducers normally required

Genes: ADCY1, CEBPB, CREB1, PDE1A, PDE1B, PDE1C, PPARG, PRKACA

Pathway: FAP: IBMX/rosiglitazone
SIGNOR pathway: SIGNOR-FapIBMXR

IBMX is an inhibitor of phosphodiesterases that stimulates adipogenesis while rosiglitazone is a PPARg selective agonist.